Pyrroloquinoline quinone biosynthesis in Erwinia tasmaniensis (strain DSM 17950 / CFBP 7177 / CIP 109463 / NCPPB 4357 / Et1/99)

Class: Cofactor biosynthesis

Member: Coenzyme PQQ synthesis protein B, gene pqqB (ETA_28890), UniProt B2VDC9
  Function: May be involved in the transport of PQQ or its precursor to the periplasm.
  Evidence for the pathway: by sequence model
Member: Pyrroloquinoline-quinone synthase, gene pqqC (ETA_28880), UniProt B2VL12, EC 1.3.3.11
  6-(2-amino-2-carboxyethyl)-7,8-dioxo-1,2,3,4,7,8-hexahydroquinoline-2,4-dicarboxylate + 3 O2 = pyrroloquinoline quinone + 2 H2O2 + 2 H2O + H(+) [RHEA:10692]
  Function: Ring cyclization and eight-electron oxidation of 3a-(2-amino-2-carboxyethyl)-4,5-dioxo-4,5,6,7,8,9-hexahydroquinoline-7,9-dicarboxylic-acid to PQQ.
  Evidence for the pathway: by sequence model
Member: PqqA peptide cyclase, gene pqqE (ETA_28860), UniProt B2VL10, EC 1.21.98.4
  [PQQ precursor protein] + S-adenosyl-L-methionine = E-Y cross-linked-[PQQ precursor protein] + 5'-deoxyadenosine + L-methionine + H(+) [RHEA:56836]
  Cofactors: [4Fe-4S] cluster
  Evidence for the pathway: by sequence model
